Positively co-expressed network of shortlisted genes during atisine biosynthesis in roots
Molecular dissection of pathway components unravel atisine biosynthesis in a non-toxic Aconitum species, A. heterophyllum Wall. Varun Kumar, et al. 3 Biotech. 2016 Jun;6(1):106. PMC4835424, F5

Positively co-expressed network of shortlisted genes during atisine biosynthesis in roots of A. heterophyllum. In each metabolic pathway, shortlisted genes are boxed with different color and significant positive correlations between the gene expression levels are shown by connected lines. Abbreviations are elaborated in supplementary Table 4
